Dendritic spine membrane
Organism: Homo sapiens
Source: UniProt location, location

Members (9):
- ATP6AP2, CLCN2, DAGLA, DDN, GPER1, KCNC3, SHISA9, SLC9A5, TRPV1